The Putative Channel-forming 3 TMSs MamF (MamF) Family (TC 9.B.89)
============================================================

Transporter Classification Database family. Class 9: Incompletely Characterized Transport Systems; subclass 9.B: Putative transport proteins. 1 transport systems.

9.B.89.1.1  Magnetosome protein, MamF (potential iron channel protein; 111aas; 3TMSs) (Scheffel et al., 2008).BacteriaMamF of Magnetospirillum gryphiswaldense (Q6NE74)
Substrates: iron(3+)
Protein: mamF (Q6NE74) - Magnetosome protein MamF - Magnetospirillum gryphiswaldense (strain DSM 6361 / JCM 21280 / NBRC 15271 / MSR-1) - 3 TMS - Nucleus
PMIDs: 17449609, 16237001